Enzyme: 6-dehydroglucose reductase
EC 1.1.1.432
Class: Oxidoreductases > Acting on the CH-OH group of donors > With NAD+ or NADP+ as acceptor
Systematic name: D-glucose:NADP+ 6-oxidoreductase
Also called: D-glucose 6-dehydrogenase; smoB (gene name); squF (gene name)

## Reaction
  D-glucose + NADP+ = 6-dehydro-D-glucose + NADPH + H+

## Reactions in KEGG
  D-Glucose + NADP+ <=> 6-Dehydro-D-glucose + NADPH + H+ (R12997)

## Substrates
  D-glucose; NADP+

## Products
  6-dehydro-D-glucose; NADPH; H+

## Comment
  The enzyme, characterized from alphaproteobacteria, is involved in a D-sulfoquinovose degradation pathway.

## Orthologs
  6-dehydroglucose reductase (smoB, squF, K26057)

## History
  EC 1.1.1.432 created 2022

## References
  Sharma M et al. Oxidative desulfurization pathway for complete catabolism of sulfoquinovose by bacteria. Proc Natl Acad Sci U S A 119:e2116022119 (2022) PMID:35074914
  Liu et al. Mechanistically diverse pathways for sulfoquinovose degradation in bacteria. ACS Catal 11:14740-14750 (2021)
